Schematic illustrating starch synthesis reactions in cereal source and sink tissue
Grain under pressure: Harnessing biochemical pathways to beat drought and heat in wheat. Itsuhiro Ko, et al. Plant J. 2025 Jun 18;122(6). PMC12176370, F2

Schematic illustrating starch synthesis reactions in cereal source and sink tissue.(a) Sucrose is produced in source tissues and then transported by SWEETs/SUTs transporters into the phloem for delivery to sink tissues. Sucrose controls its production by inhibiting trehalose‐6‐phosphate (T‐6‐P) phosphatase, which inhibits sucrose synthase. Sucrose non‐fermenting‐1‐related protein kinases (SnRKs) play a key role by either directly or indirectly interacting with the ABA signaling pathway to activate transcription factors bZIPs or AREB/ABFs, respectively, for T‐6‐P phosphatase production. SnRKs influence the flux of sucrose into the sink tissues by regulating SWEETs/SUTs expression.(b) In the sink tissue, the sucrose gives rise to glucose‐6‐phosphate through the activity of invertase and hexokinase. Conversion of glucose‐6‐phosphate into glucose‐1‐phosphate by phosphoglucomutase initiates the starch synthesis pathway. Glucose‐1‐phosphate is transported into the amyloplast, where it becomes amylose via APGase. Starch is produced from amylose by the starch‐branching enzymes. Black arrows represent the general flow of the pathway. Red arrows represent potential upregulation, and blue lines show potential inhibition. Enzymes and proteins are highlighted in green, and metabolites are highlighted in blue. The red block icon shows that the PP2Cs are not interacting with SnRKs in the presence of ABA, rendering the SnRKs active. ABFs, ABA‐responsive elements binding factors; bZIP, basic leucine zipper family of transcription factors; PP2Cs, A type 2C protein phosphatases; PYL, Pyrabactin resistance 1 (PYR1)/PYR1‐like receptor protein; SnRKs, sucrose non‐fermenting 1‐related kinases; SUT, sugar transporter/sugar carrier; SWEET, sugars will eventually be exported transporter; TPP, trehalose‐6‐phosphate phosphatase; TPS, trehalose‐6‐phosphate synthase. Created with BioRender.com

Text mining of the figure suggests these Homo sapiens genes: HK1, GCK, HK2, HK3, ABI1, PPM1A, PPP2CA, SNRK, SFRP4, WDTC1
